EC 1.14.13.152: geraniol 8-hydroxylase (BRENDA)
Reaction: geraniol + NADPH + H+ + O2 = (6E)-8-hydroxygeraniol + NADP+ + H2O
Class: Oxidoreductases > Acting on paired donors, with incorporation or reduction of molecular oxygen > With NADH or NADPH as one donor, and incorporation of one atom of oxygen into the other donor
Synonyms: CYP76B10, CYP76B6, CYP76B6 protein, G10H, geraniol 10-hydroxylase, geraniol-10-hydroxylase, monoterpene hydroxylase